Regulon: FnrN regulon
Species: Loktanella vestfoldensis SKA53
Database: RegPrecise 3
Biological process: Oxidative stress response; Nitrogen fixation
Effector: Oxygen
Regulator family: CRP
Regulator locus tag: SKA53_08756
Regulog: FnrN - Rhodobacterales
Regulator type: Transcription factor
Regulation mode: activator (repressor)
Size: 10 genes in 4 operons
Method: comparative genomics reconstruction; positions are relative to the first gene's start codon

Regulated operons:
Operon uspA
  Sites: TCGTTGATGTGGATCAACCC at -136 (score 5.1); CGTTTGACATGGATCAATGC at -114 (score 5.3)
  uspA (SKA53_08751): Predicted universal stress protein UspA
Operon hemA
  Site: TTATTGATCCAGATCATGGT at -167 (score 4.9)
  hemA (SKA53_02751): 5-aminolevulinate synthase (EC 2.3.1.37)
Operon ccoG-ccoH-ccoI-ccoS
  Site: TGCTTGATCCACATCAAGGA at -177 (score 5.6)
  ccoG (SKA53_08641): Type cbb3 cytochrome oxidase biogenesis protein CcoG, involved in Cu oxidation
  ccoH (SKA53_08646): Type cbb3 cytochrome oxidase biogenesis protein CcoH
  ccoI (SKA53_08651): Type cbb3 cytochrome oxidase biogenesis protein CcoI; Copper-translocating P-type ATPase (EC 3.6.3.4)
  ccoS (SKA53_08656): Type cbb3 cytochrome oxidase biogenesis protein CcoS, involved in heme b insertion
Operon ccoN-ccoO-ccoQ-ccoP
  Sites: GCATTGATCCATGTCAAACG at -105 (score 5.3); GGGTTGATCCACATCAACGA at -83 (score 5.1)
  ccoN (SKA53_08741): Cytochrome c oxidase subunit CcoN (EC 1.9.3.1)
  ccoO (SKA53_08736): Cytochrome c oxidase subunit CcoO (EC 1.9.3.1)
  ccoQ (SKA53_08731): Cytochrome c oxidase subunit CcoQ (EC 1.9.3.1)
  ccoP (SKA53_08726): Cytochrome c oxidase subunit CcoP (EC 1.9.3.1)
